Glutathione Disulfide
Anadara trapezia, Comparative Toxicogenomics Database, MeSH D019803

Effects on cell and tissue processes:
- [lead chloride affects glutathione metabolic process] which results in increased abundance of Glutathione Disulfide, in Gills (PMID 22466358)
